Transport (part 1 of 10)

ModelSEED model template for human. Each reaction is followed by the functional roles that bring it into a model.

Glycine [outside] <=> Glycine [inside] (rxn05218; gapfilling)
H2O [inside] => H2O [outside] (rxn05319; spontaneous)
CO2 [outside] <=> CO2 [inside] (rxn05467; spontaneous)
O2 [outside] <=> O2 [inside] (rxn05468; spontaneous)
AMP [outside] + H+ [outside] <=> AMP [inside] + H+ [inside] (rxn05497; gapfilling)
CMP [outside] + H+ [outside] <=> CMP [inside] + H+ [inside] (rxn05525; gapfilling)
H2O [inside] + ATP [inside] + PPi [outside] <=> ADP [inside] + Phosphate [inside] + PPi [inside] + H+ [inside] (rxn05635; gapfilling)
ADP [inside] + Phosphate [inside] + 4 H+ [outside] <=> H2O [inside] + ATP [inside] + 3 H+ [inside] (rxn08173; conditional)
  requires: ATP synthase B chain (EC 3.6.3.14) AND ATP synthase delta chain (EC 3.6.3.14) AND ATP synthase beta chain (EC 3.6.3.14) AND ATP synthase protein I AND ATP synthase gamma chain (EC 3.6.3.14) AND ATP synthase epsilon chain (EC 3.6.3.14) AND ATP synthase alpha chain (EC 3.6.3.14) AND ATP synthase A chain (EC 3.6.3.14) AND ATP synthase C chain (EC 3.6.3.14)
Formate [inside] <=> Formate [outside] (rxn08525; gapfilling)
GSH [inside] <=> GSH [outside] (rxn08677; gapfilling)
H+ [inside] <=> H+ [outside] (rxn08730; gapfilling)
Phosphate [inside] <=> Phosphate [outside] (rxn09121; gapfilling)
Succinate [outside] + 2 H+ [outside] <=> Succinate [inside] + 2 H+ [inside] (rxn09269; conditional)
  requires: Aerobic C4-dicarboxylate transporter for fumarate, L-malate, D-malate, succunate, aspartate
Succinate [inside] <=> Succinate [outside] (rxn09271; gapfilling)
NADH [inside] + NADP [inside] + 2 H+ [outside] <=> NAD [inside] + NADPH [inside] + 2 H+ [inside] (rxn09295; conditional)
  requires: (NAD(P) transhydrogenase alpha subunit (EC 1.6.1.2) AND NAD(P) transhydrogenase subunit beta (EC 1.6.1.2)) OR Soluble pyridine nucleotide transhydrogenase (EC 1.6.1.1)
ADP [inside] + Phosphate [inside] + 3 H+ [outside] <=> H2O [inside] + ATP [inside] + 2 H+ [inside] (rxn09528; gapfilling)
H2O [inside] + ATP [inside] <=> ADP [inside] + Phosphate [inside] + H+ [outside] (rxn09694; gapfilling)
S-Adenosyl-L-methionine [outside] + H+ [outside] <=> S-Adenosyl-L-methionine [inside] + H+ [inside] (rxn09696; gapfilling)
H2O [inside] + ATP [inside] + Succinate [outside] <=> ADP [inside] + Phosphate [inside] + Succinate [inside] + H+ [inside] (rxn10138; gapfilling)
H2O [inside] + ATP [inside] + H+ [inside] <=> ADP [inside] + Phosphate [inside] + 2 H+ [outside] (rxn10443; gapfilling)
3 H+ [inside] + 2 ferredoxin (reduced) 2[4Fe-4S] [inside] <=> H+ [outside] + H2 [inside] + 2 ferredoxin (oxidized) 2[4Fe-4S] [inside] (rxn10507; gapfilling)
1.8 H+ [inside] + coenzyme ferredoxin 420-2 (reduced) [inside] + methanophenazine (oxidized) [inside] <=> 1.8 H+ [outside] + coenzyme ferredoxin 420-2 (oxidized) [inside] + methanophenazine (reduced) [inside] (rxn10513; gapfilling)
CoA [outside] <=> CoA [inside] (rxn10832; gapfilling)
Formate [inside] + H+ [outside] <=> Formate [outside] + H+ [inside] (rxn10860; gapfilling)
H2O [inside] + ATP [inside] + Glycine [outside] <=> ADP [inside] + Phosphate [inside] + Glycine [inside] + H+ [inside] (rxn10862; gapfilling)
H+ [outside] + Galactose [outside] <=> H+ [inside] + Galactose [inside] (rxn11099; gapfilling)
NH3 [outside] + H+ [outside] <=> NH3 [inside] + H+ [inside] (rxn11158; gapfilling)
H+ [outside] + Asparagine [outside] <=> H+ [inside] + L-Asparagine [inside] (rxn11321; gapfilling)
PPi [outside] + 2 H+ [outside] <=> PPi [inside] + 2 H+ [inside] (rxn11395; gapfilling)
GSH [outside] + H+ [outside] <=> GSH [inside] + H+ [inside] (rxn12539; gapfilling)
NADP [inside] <=> NADP [outside] (rxn13360; gapfilling)
4 H+ [inside] <=> 4 H+ [outside] (rxn26298; gapfilling)
2 H+ [outside] <=> 2 H+ [inside] (rxn27372; gapfilling)
NADH [inside] + NADP [inside] + H+ [outside] <=> NAD [inside] + NADPH [inside] + H+ [inside] (rxn27378; gapfilling)
ATP [outside] + ADP [inside] <=> ATP [inside] + ADP [outside] (rxn29240; gapfilling)
NH3 [outside] + H+ [outside] <=> NH3 [inside] + H+ [inside] (rxn29254; gapfilling)
NH3 [outside] + H+ [inside] <=> NH3 [inside] + H+ [outside] (rxn29256; gapfilling)
ATP [outside] <=> ATP [inside] (rxn29318; gapfilling)
ADP [outside] <=> ADP [inside] (rxn29320; gapfilling)
UDP [outside] <=> UDP [inside] (rxn29340; gapfilling)
H2O [inside] + ATP [inside] + H+ [outside] => ADP [inside] + Phosphate [inside] + 2 H+ [inside] (rxn29496; gapfilling)
PPi [outside] <=> PPi [inside] (rxn29733; gapfilling)
ATP [outside] + H+ [outside] <=> ATP [inside] + H+ [inside] (rxn29784; gapfilling)
NADH [outside] <=> NADH [inside] (rxn29785; gapfilling)
ATP [outside] + H+ [inside] <=> ATP [inside] + H+ [outside] (rxn29791; gapfilling)
ADP [outside] + H+ [outside] <=> ADP [inside] + H+ [inside] (rxn29852; gapfilling)
GDP [outside] + H+ [outside] <=> GDP [inside] + H+ [inside] (rxn29867; gapfilling)
UDP [outside] + H+ [outside] <=> UDP [inside] + H+ [inside] (rxn29872; gapfilling)
2 H+ [inside] + Manganese(IV) oxide [inside] + MKH2-7 [outside] <=> 2 H2O [inside] + Mn2+ [inside] + Menaquinone 7 [outside] (rxn30551; gapfilling)
H2O [inside] + ATP [inside] + 4 H+ [outside] => ADP [inside] + Phosphate [inside] + 5 H+ [inside] (rxn30646; gapfilling)
2 NADPH [inside] + O2 [inside] + 14 H+ [outside] => 2 H2O [inside] + 2 NADP [inside] + 12 H+ [inside] (rxn31584; gapfilling)
3 H2O [inside] + 3 ATP [inside] + 11 H+ [inside] => 3 ADP [inside] + 3 Phosphate [inside] + 14 H+ [outside] (rxn31585; gapfilling)
C11348 [outside] => (S)-1-Phenylethanol [inside] (rxn32267; gapfilling)
Malonyl-CoA [inside] <=> Malonyl-CoA [outside] (rxn32282; gapfilling)
NADPH [inside] <=> NADPH [outside] (rxn33186; gapfilling)
C07118 [outside] => Benzoyl acetyl-CoA [inside] (rxn33424; gapfilling)
S-Adenosyl-L-methionine [inside] + S-Adenosyl-homocysteine [outside] <=> S-Adenosyl-L-methionine [outside] + S-Adenosyl-homocysteine [inside] (rxn33692; gapfilling)
C07114 [outside] => Benzoyl acetate [inside] (rxn33792; gapfilling)
H2O [inside] + ATP [outside] => ADP [outside] + Phosphate [outside] + H+ [outside] (rxn33882; gapfilling)
NADP [outside] + 2-C-Metnyl-D-erythritol-4-phosphate [outside] => NADPH [inside] + 1-deoxy-D-xylulose5-phosphate [outside] (rxn34017; gapfilling)
H+ [inside] + Extracellular Glucose [outside] => D-Glucose [inside] + H+ [outside] (rxn34070; gapfilling)
Extracellular Carbon Dioxide [outside] => CO2 [inside] (rxn34071; gapfilling)
Extracellular Bicarbonate [outside] => H2CO3 [inside] (rxn34072; gapfilling)
Extracellular Oxygen [outside] <=> O2 [inside] (rxn34073; gapfilling)
Extracellualr Acetate [outside] => Acetate [inside] (rxn34074; gapfilling)
Extracellular Sulfate [outside] => Sulfate [inside] (rxn34075; gapfilling)
Extracellular Nitrate [outside] => Nitrate [inside] (rxn34078; gapfilling)
Phosphate [inside] + Mitochindrial Hydroxide [outside] => H2O [inside] + Phosphate [outside] (rxn34099; gapfilling)
ADP [inside] + Glycine [outside] => ATP [inside] + Glycine [inside] (rxn34108; gapfilling)
ADP [inside] + Glycine [inside] => ATP [inside] + Glycine [outside] (rxn34109; gapfilling)
ATP [outside] + ADP [inside] + 3 H+ [inside] <=> ATP [inside] + ADP [outside] + 3 H+ [outside] (rxn34197; gapfilling)
CoA [inside] + H+ [inside] <=> CoA [outside] + H+ [outside] (rxn34203; gapfilling)
NADH [inside] + H+ [inside] <=> NADH [outside] + H+ [outside] (rxn34247; gapfilling)
photon (380 to 750 nm, visible spectrum) [third compartment] <=> 4.26984e-05 photon (281 to 306 nm, UVB) [inside] + 0.0882531 photon (406 to 454 nm, indigo/blue) [outside] + 0.187391 photon (378 to 482 nm, violet/blue) [outside] + 0.114958 photon (417 to 472 nm, indigo/blue) [outside] + 0.195815 photon (451 to 526 nm, blue/green) [inside] + 0.185664 photon (608 to 666 nm, orange/red) [outside] + 0.0836165 photon (659 to 684 nm, red) [outside] + 0.0944049 photon (662 to 691 nm, red) [outside] (rxn34330; gapfilling)
photon (380 to 750 nm, visible spectrum) [third compartment] <=> 0.00912663 photon (281 to 306 nm, UVB) [inside] + 0.107054 photon (406 to 454 nm, indigo/blue) [outside] + 0.224062 photon (378 to 482 nm, violet/blue) [outside] + 0.133592 photon (417 to 472 nm, indigo/blue) [outside] + 0.209677 photon (451 to 526 nm, blue/green) [inside] + 0.171752 photon (608 to 666 nm, orange/red) [outside] + 0.0728979 photon (659 to 684 nm, red) [outside] + 0.0843155 photon (662 to 691 nm, red) [outside] (rxn34331; gapfilling)
photon (380 to 750 nm, visible spectrum) [third compartment] <=> 1.65225e-05 photon (281 to 306 nm, UVB) [inside] + 0.00999388 photon (406 to 454 nm, indigo/blue) [outside] + 0.0246023 photon (378 to 482 nm, violet/blue) [outside] + 0.0162762 photon (417 to 472 nm, indigo/blue) [outside] + 0.053691 photon (451 to 526 nm, blue/green) [inside] + 0.229913 photon (608 to 666 nm, orange/red) [outside] + 0.127541 photon (659 to 684 nm, red) [outside] + 0.152917 photon (662 to 691 nm, red) [outside] (rxn34332; gapfilling)
photon (380 to 750 nm, visible spectrum) [third compartment] <=> 0.0226083 photon (281 to 306 nm, UVB) [inside] + 0.152956 photon (406 to 454 nm, indigo/blue) [outside] + 0.231224 photon (378 to 482 nm, violet/blue) [outside] + 0.152106 photon (417 to 472 nm, indigo/blue) [outside] + 0.110378 photon (451 to 526 nm, blue/green) [inside] + 0.159332 photon (608 to 666 nm, orange/red) [outside] + 0.0351273 photon (659 to 684 nm, red) [outside] + 0.037872 photon (662 to 691 nm, red) [outside] (rxn34333; gapfilling)
photon (380 to 750 nm, visible spectrum) [third compartment] <=> 9.86916e-05 photon (281 to 306 nm, UVB) [inside] + 0.0979155 photon (406 to 454 nm, indigo/blue) [outside] + 0.15074 photon (378 to 482 nm, violet/blue) [outside] + 0.107797 photon (417 to 472 nm, indigo/blue) [outside] + 0.111377 photon (451 to 526 nm, blue/green) [inside] + 0.194659 photon (608 to 666 nm, orange/red) [outside] + 0.0307226 photon (659 to 684 nm, red) [outside] + 0.0313578 photon (662 to 691 nm, red) [outside] (rxn34334; gapfilling)
photon (380 to 750 nm, visible spectrum) [third compartment] <=> 0.12093 photon (406 to 454 nm, indigo/blue) [inside] + 0.191655 photon (378 to 482 nm, violet/blue) [inside] + 0.134004 photon (417 to 472 nm, indigo/blue) [inside] + 0.190838 photon (451 to 526 nm, blue/green) [outside] + 0.119049 photon (608 to 666 nm, orange/red) [inside] + 0.0401929 photon (659 to 684 nm, red) [inside] + 0.0452113 photon (662 to 691 nm, red) [inside] (rxn34335; gapfilling)
photon (380 to 750 nm, visible spectrum) [third compartment] <=> 0.0151965 photon (406 to 454 nm, indigo/blue) [inside] + 0.0328055 photon (378 to 482 nm, violet/blue) [inside] + 0.02772 photon (417 to 472 nm, indigo/blue) [inside] + 0.0581938 photon (451 to 526 nm, blue/green) [outside] + 0.242893 photon (608 to 666 nm, orange/red) [inside] + 0.0514568 photon (659 to 684 nm, red) [inside] + 0.0536969 photon (662 to 691 nm, red) [inside] (rxn34336; gapfilling)
photon (380 to 750 nm, visible spectrum) [third compartment] <=> 4.11266e-05 photon (281 to 306 nm, UVB) [inside] + 0.0754123 photon (406 to 454 nm, indigo/blue) [outside] + 0.117406 photon (378 to 482 nm, violet/blue) [outside] + 0.0830332 photon (417 to 472 nm, indigo/blue) [outside] + 0.0941283 photon (451 to 526 nm, blue/green) [inside] + 0.20333 photon (608 to 666 nm, orange/red) [outside] + 0.0570026 photon (659 to 684 nm, red) [outside] + 0.0643077 photon (662 to 691 nm, red) [outside] (rxn34337; gapfilling)
photon (380 to 750 nm, visible spectrum) [third compartment] <=> 0.000222204 photon (281 to 306 nm, UVB) [inside] + 0.00711767 photon (406 to 454 nm, indigo/blue) [outside] + 0.0459156 photon (378 to 482 nm, violet/blue) [outside] + 0.0273521 photon (417 to 472 nm, indigo/blue) [outside] + 0.151853 photon (451 to 526 nm, blue/green) [inside] + 0.256809 photon (608 to 666 nm, orange/red) [outside] + 0.0703213 photon (659 to 684 nm, red) [outside] + 0.0753153 photon (662 to 691 nm, red) [outside] (rxn34338; gapfilling)
photon (380 to 750 nm, visible spectrum) [outside] <=> 0.870291 photon (608 to 666 nm, orange/red) [inside] + 0.274325 photon (659 to 684 nm, red) [inside] + 0.195494 photon (662 to 691 nm, red) [inside] (rxn34339; gapfilling)
photon (380 to 750 nm, visible spectrum) [outside] <=> 0.265728 photon (608 to 666 nm, orange/red) [inside] + 0.660147 photon (659 to 684 nm, red) [inside] + 0.725321 photon (662 to 691 nm, red) [inside] (rxn34340; gapfilling)
photon (380 to 750 nm, visible spectrum) [outside] <=> 0.220794 photon (608 to 666 nm, orange/red) [inside] + 0.638343 photon (659 to 684 nm, red) [inside] + 0.733622 photon (662 to 691 nm, red) [inside] (rxn34341; gapfilling)
H2O [inside] + ATP [inside] + UDP-glucose [inside] => ADP [inside] + Phosphate [inside] + UDP-glucose [outside] + H+ [inside] (rxn34546; gapfilling)
NH3 [inside] <=> NH3 [outside] (rxn39085; gapfilling)
H2O [inside] + ATP [inside] + Urea [outside] <=> ADP [inside] + Phosphate [inside] + H+ [inside] + Urea [inside] (rxn05157; gapfilling)
H2O [inside] + ATP [inside] + Co2+ [outside] <=> ADP [inside] + Phosphate [inside] + H+ [inside] + Co2+ [inside] (rxn05166; gapfilling)
H2O [inside] + ATP [inside] + L-Threonine [outside] <=> ADP [inside] + Phosphate [inside] + H+ [inside] + L-Threonine [inside] (rxn05169; gapfilling)
H2O [inside] + ATP [inside] + D-Aspartate [outside] <=> ADP [inside] + Phosphate [inside] + H+ [inside] + D-Aspartate [inside] (rxn05178; gapfilling)
H2O [inside] + ATP [inside] + Tungsten [outside] <=> ADP [inside] + Phosphate [inside] + H+ [inside] + Tungsten [inside] (rxn05182; gapfilling)
H2O [inside] + ATP [inside] + D-Allose [outside] <=> ADP [inside] + Phosphate [inside] + H+ [inside] + D-Allose [inside] (rxn05185; gapfilling)
H2O [inside] + ATP [inside] + Fe-enterochlin [outside] <=> ADP [inside] + Phosphate [inside] + H+ [inside] + Fe-enterochlin [inside] (rxn05190; gapfilling)
H2O [inside] + ATP [inside] + Alkylphosphonate [outside] <=> ADP [inside] + Phosphate [inside] + H+ [inside] + Alkylphosphonate [inside] (rxn05191; gapfilling)
H2O [inside] + ATP [inside] + 2-(beta-D-Glucosyl)-sn-glycerol [outside] <=> ADP [inside] + Phosphate [inside] + H+ [inside] + 2-(beta-D-Glucosyl)-sn-glycerol [inside] (rxn05194; gapfilling)
H2O [inside] + ATP [inside] + Fe+3 [outside] => ADP [inside] + Phosphate [inside] + H+ [inside] + Fe+3 [inside] (rxn05195; universal)
H2O [inside] + ATP [inside] + Glutamine [outside] <=> ADP [inside] + Phosphate [inside] + H+ [inside] + Glutamine [inside] (rxn05196; gapfilling)
H+ [outside] + Guanine [outside] <=> H+ [inside] + Guanine [inside] (rxn05203; gapfilling)
Phosphate [outside] + Na+ [outside] <=> Phosphate [inside] + Na+ [inside] (rxn05210; gapfilling)
Cu2+ [outside] <=> Cu2+ [inside] (rxn05212; gapfilling)
L-Asparagine [outside] <=> L-Asparagine [inside] (rxn05220; gapfilling)
L-Tryptophan [outside] <=> L-Tryptophan [inside] (rxn05222; gapfilling)
H2O [inside] + ATP [inside] + L-Cysteine [outside] => ADP [inside] + Phosphate [inside] + H+ [inside] + L-Cysteine [inside] (rxn05237; conditional)
  requires: Cysteine ABC transporter, substrate-binding protein
Sulfate [outside] <=> Sulfate [inside] (rxn05238; gapfilling)
L-Leucine [outside] + Na+ [outside] <=> L-Leucine [inside] + Na+ [inside] (rxn05240; gapfilling)
L-Isoleucine [outside] + Na+ [outside] <=> L-Isoleucine [inside] + Na+ [inside] (rxn05241; gapfilling)
L-Valine [outside] + Na+ [outside] <=> L-Valine [inside] + Na+ [inside] (rxn05242; gapfilling)
L-Valine [outside] <=> L-Valine [inside] (rxn05245; gapfilling)
H+ [outside] + Folate [outside] <=> H+ [inside] + Folate [inside] (rxn05255; gapfilling)
H+ [outside] + L-Histidine [outside] <=> H+ [inside] + L-Histidine [inside] (rxn05299; conditional)
H+ [outside] + PAN [outside] <=> H+ [inside] + PAN [inside] (rxn05308; gapfilling)
Niacin [outside] <=> Niacin [inside] (rxn05310; gapfilling)
Pyruvate [outside] + H+ [outside] <=> Pyruvate [inside] + H+ [inside] (rxn05469; gapfilling)
H+ [outside] + GMP [outside] <=> H+ [inside] + GMP [inside] (rxn05471; gapfilling)
H+ [outside] + Saligenin [outside] <=> H+ [inside] + Saligenin [inside] (rxn05472; gapfilling)
H+ [outside] + 2-Phosphoglycolate [outside] <=> H+ [inside] + 2-Phosphoglycolate [inside] (rxn05473; gapfilling)
H+ [outside] + 2-Phospho-D-glycerate [outside] <=> H+ [inside] + 2-Phospho-D-glycerate [inside] (rxn05474; gapfilling)
H+ [outside] + 3-aminobutanoic acid [outside] <=> H+ [inside] + 3-aminobutanoic acid [inside] (rxn05475; gapfilling)
H+ [outside] + 3'-AMP [outside] <=> H+ [inside] + 3'-AMP [inside] (rxn05476; gapfilling)
H+ [outside] + 3'-CMP [outside] <=> H+ [inside] + 3'-CMP [inside] (rxn05477; gapfilling)
H+ [outside] + Gp [outside] <=> H+ [inside] + Gp [inside] (rxn05478; gapfilling)
H+ [outside] + 3-Phosphoglycerate [outside] <=> H+ [inside] + 3-Phosphoglycerate [inside] (rxn05479; gapfilling)
H+ [outside] + 3'-UMP [outside] <=> H+ [inside] + 3'-UMP [inside] (rxn05480; gapfilling)
H+ [outside] + 5-Methylthio-D-ribose [outside] <=> H+ [inside] + 5-Methylthio-D-ribose [inside] (rxn05481; gapfilling)
H+ [outside] + 6-Phospho-D-gluconate [outside] <=> H+ [inside] + 6-Phospho-D-gluconate [inside] (rxn05482; gapfilling)
L-Lyxitol [outside] <=> L-Lyxitol [inside] (rxn05483; gapfilling)
H+ [outside] + N-Acetyl-D-mannosamine [outside] <=> H+ [inside] + N-Acetyl-D-mannosamine [inside] (rxn05486; gapfilling)
H+ [outside] + Neu5Ac [outside] <=> H+ [inside] + Neu5Ac [inside] (rxn05487; gapfilling)
Acetate [outside] + H+ [outside] <=> Acetate [inside] + H+ [inside] (rxn05488; gapfilling)
H2O [inside] + ATP [inside] + ACTN [outside] <=> ADP [inside] + Phosphate [inside] + H+ [inside] + ACTN [inside] (rxn05489; gapfilling)
H2O [inside] + ATP [inside] + ACTN [inside] <=> ADP [inside] + Phosphate [inside] + H+ [inside] + ACTN [outside] (rxn05490; gapfilling)
H+ [outside] + Adenine [outside] <=> H+ [inside] + Adenine [inside] (rxn05491; gapfilling)
H+ [outside] + beta-Alanine [outside] <=> H+ [inside] + beta-Alanine [inside] (rxn05495; gapfilling)
L-Alanine [outside] + H+ [outside] <=> L-Alanine [inside] + H+ [inside] (rxn05496; conditional)
  requires: Putative alanine/glycine transport protein OR Sodium:alanine symporter family protein
Antimonite [inside] <=> Antimonite [outside] (rxn05498; gapfilling)
D-Arabinose [outside] <=> D-Arabinose [inside] (rxn05499; gapfilling)
H+ [outside] + Phosphoarginine [outside] <=> H+ [inside] + Phosphoarginine [inside] (rxn05502; gapfilling)
Na+ [outside] + Bile acid [outside] <=> Na+ [inside] + Bile acid [inside] (rxn05510; gapfilling)
H+ [outside] + BDOH [outside] <=> H+ [inside] + BDOH [inside] (rxn05511; gapfilling)
H2O [inside] + ATP [inside] + Ca2+ [inside] <=> ADP [inside] + Phosphate [inside] + Ca2+ [outside] + H+ [inside] (rxn05513; gapfilling)
H+ [outside] + Chorismate [outside] <=> H+ [inside] + Chorismate [inside] (rxn05519; gapfilling)
Mn2+ [outside] + H+ [outside] + Citrate [outside] <=> Mn2+ [inside] + H+ [inside] + Citrate [inside] (rxn05520; gapfilling)
H+ [outside] + Citrate [outside] + Ni2+ [outside] <=> H+ [inside] + Citrate [inside] + Ni2+ [inside] (rxn05521; gapfilling)
H+ [outside] + Citrate [outside] + Co2+ [outside] <=> H+ [inside] + Citrate [inside] + Co2+ [inside] (rxn05522; gapfilling)
Zn2+ [outside] + H+ [outside] + Citrate [outside] <=> Zn2+ [inside] + H+ [inside] + Citrate [inside] (rxn05523; gapfilling)
H+ [outside] + Cys-Gly [outside] <=> H+ [inside] + Cys-Gly [inside] (rxn05529; gapfilling)
H+ [outside] + Dextrin [outside] <=> H+ [inside] + Dextrin [inside] (rxn05531; gapfilling)
Glycerone [outside] <=> Glycerone [inside] (rxn05532; gapfilling)
H2O [inside] + ATP [inside] + Djenkolate [outside] <=> ADP [inside] + Phosphate [inside] + H+ [inside] + Djenkolate [inside] (rxn05548; gapfilling)
H2O [inside] + ATP [inside] + Ectoine [outside] <=> ADP [inside] + Phosphate [inside] + H+ [inside] + Ectoine [inside] (rxn05550; gapfilling)
H+ [outside] + Ethanol [inside] <=> H+ [inside] + Ethanol [outside] (rxn05553; gapfilling)
2 Phosphate [inside] + D-fructose-6-phosphate [outside] <=> 2 Phosphate [outside] + D-fructose-6-phosphate [inside] (rxn05554; gapfilling)
H2O [inside] + ATP [inside] + Ferroxamine [outside] <=> ADP [inside] + Phosphate [inside] + H+ [inside] + Ferroxamine [inside] (rxn05558; gapfilling)
2 Phosphate [inside] + Glucose-1-phosphate [outside] <=> 2 Phosphate [outside] + Glucose-1-phosphate [inside] (rxn05562; gapfilling)
D-Glucosamine phosphate [outside] <=> D-Glucosamine phosphate [inside] (rxn05568; gapfilling)
H2O [inside] + ATP [inside] + gamma-butyrobetaine [outside] <=> ADP [inside] + Phosphate [inside] + H+ [inside] + gamma-butyrobetaine [inside] (rxn05570; gapfilling)
Glyoxalate [outside] + H+ [outside] <=> Glyoxalate [inside] + H+ [inside] (rxn05577; gapfilling)
Glycogen [outside] <=> Glycogen [inside] (rxn05580; gapfilling)
Hg2+ [outside] <=> Hg2+ [inside] (rxn05586; gapfilling)
H+ [outside] + Isocitrate [outside] <=> H+ [inside] + Isocitrate [inside] (rxn05590; gapfilling)
H+ [outside] + K+ [outside] <=> H+ [inside] + K+ [inside] (rxn05595; gapfilling)
H2O [inside] + ATP [inside] + Lanthionine [outside] <=> ADP [inside] + Phosphate [inside] + H+ [inside] + Lanthionine [inside] (rxn05597; gapfilling)
H2O [inside] + ATP [inside] + Lipoate [outside] <=> ADP [inside] + Phosphate [inside] + H+ [inside] + Lipoate [inside] (rxn05601; gapfilling)
H+ [outside] + D-Malate [outside] <=> H+ [inside] + D-Malate [inside] (rxn05603; gapfilling)
H+ [outside] + D-Mannose1-phosphate [outside] <=> H+ [inside] + D-Mannose1-phosphate [inside] (rxn05609; gapfilling)
L-Methionine [inside] + H+ [outside] <=> L-Methionine [outside] + H+ [inside] (rxn05615; gapfilling)
NAC [outside] <=> NAC [inside] (rxn05623; gapfilling)
H+ [outside] + Nitrite [inside] <=> H+ [inside] + Nitrite [outside] (rxn05626; gapfilling)
Ornithine [outside] + H+ [outside] <=> Ornithine [inside] + H+ [inside] (rxn05628; gapfilling)
Phosphoenolpyruvate [outside] + H+ [outside] <=> Phosphoenolpyruvate [inside] + H+ [inside] (rxn05630; gapfilling)
H+ [outside] + Propionate [outside] <=> H+ [inside] + Propionate [inside] (rxn05634; gapfilling)
H+ [outside] + Urate [outside] <=> H+ [inside] + Urate [inside] (rxn05636; gapfilling)
H2O [inside] + ATP [inside] + Octodecanoyl-ACP [outside] <=> ADP [inside] + Phosphate [inside] + H+ [inside] + Octodecanoyl-ACP [inside] (rxn05637; gapfilling)
H+ [outside] + D-O-Phosphoserine [outside] <=> H+ [inside] + D-O-Phosphoserine [inside] (rxn05639; gapfilling)
H+ [outside] + phosphoserine [outside] <=> H+ [inside] + phosphoserine [inside] (rxn05640; gapfilling)
H2O [inside] + ATP [inside] + Puromycin [inside] <=> ADP [inside] + Phosphate [inside] + H+ [inside] + Puromycin [outside] (rxn05641; gapfilling)
H+ [outside] + Melitose [outside] <=> H+ [inside] + Melitose [inside] (rxn05643; gapfilling)
H+ [outside] + Spermidine [inside] <=> H+ [inside] + Spermidine [outside] (rxn05652; gapfilling)
L-Sorbose [outside] <=> L-Sorbose [inside] (rxn05653; gapfilling)
H2O [inside] + ATP [inside] + Thioglycolate [outside] <=> ADP [inside] + Phosphate [inside] + H+ [inside] + Thioglycolate [inside] (rxn05657; gapfilling)
H+ [outside] + Thymine [outside] <=> H+ [inside] + Thymine [inside] (rxn05659; gapfilling)
H+ [outside] + Trimetaphosphate [outside] <=> H+ [inside] + Trimetaphosphate [inside] (rxn05661; gapfilling)
H+ [outside] + UMP [outside] <=> H+ [inside] + UMP [inside] (rxn05665; gapfilling)
H+ [outside] + D-Glutamate [outside] <=> H+ [inside] + D-Glutamate [inside] (rxn05672; gapfilling)
H+ [outside] + Citrulline [outside] <=> H+ [inside] + Citrulline [inside] (rxn05674; gapfilling)
H+ [outside] + D-mannose-6-phosphate [outside] <=> H+ [inside] + D-mannose-6-phosphate [inside] (rxn05676; gapfilling)
H+ [outside] + Quinol [outside] <=> H+ [inside] + Quinol [inside] (rxn05678; gapfilling)
H+ [outside] + dTMP [outside] <=> H+ [inside] + dTMP [inside] (rxn05679; gapfilling)
H+ [outside] + L-Homoserine [outside] <=> H+ [inside] + L-Homoserine [inside] (rxn05684; gapfilling)
H+ [outside] + Ribitol [outside] <=> H+ [inside] + Ribitol [inside] (rxn05685; gapfilling)
H+ [outside] + Tyramine [outside] <=> H+ [inside] + Tyramine [inside] (rxn05686; gapfilling)
H+ [outside] + D-Tagatose [outside] <=> H+ [inside] + D-Tagatose [inside] (rxn05689; gapfilling)
H+ [outside] + D-Fucose [outside] <=> H+ [inside] + D-Fucose [inside] (rxn05690; gapfilling)
H+ [outside] + L-Fucose [outside] <=> H+ [inside] + L-Fucose [inside] (rxn05691; gapfilling)
H+ [outside] + L-Lyxose [outside] <=> H+ [inside] + L-Lyxose [inside] (rxn05692; gapfilling)
H+ [outside] + 5-Oxoproline [outside] <=> H+ [inside] + 5-Oxoproline [inside] (rxn05694; gapfilling)
H+ [outside] + Glucosaminate [outside] <=> H+ [inside] + Glucosaminate [inside] (rxn05696; gapfilling)
H+ [outside] + D-Psicose [outside] <=> H+ [inside] + D-Psicose [inside] (rxn05697; gapfilling)
H+ [outside] + Lactulose [outside] <=> H+ [inside] + Lactulose [inside] (rxn05698; gapfilling)
H+ [outside] + Gentiobiose [outside] <=> H+ [inside] + Gentiobiose [inside] (rxn05699; gapfilling)
H+ [outside] + Amygdalin [outside] <=> H+ [inside] + Amygdalin [inside] (rxn05700; gapfilling)
H+ [outside] + Hydroxylamine [outside] <=> H+ [inside] + Hydroxylamine [inside] (rxn05703; gapfilling)
H+ [outside] + Methanamine [outside] <=> H+ [inside] + Methanamine [inside] (rxn05704; gapfilling)
H+ [outside] + Histamine [outside] <=> H+ [inside] + Histamine [inside] (rxn05706; gapfilling)
H+ [outside] + Formamide [outside] <=> H+ [inside] + Formamide [inside] (rxn05708; gapfilling)
H+ [outside] + D-Lysine [outside] <=> H+ [inside] + D-Lysine [inside] (rxn05709; gapfilling)
H+ [outside] + Ethylamine [outside] <=> H+ [inside] + Ethylamine [inside] (rxn05710; gapfilling)
H+ [outside] + D-Asparagine [outside] <=> H+ [inside] + D-Asparagine [inside] (rxn05711; gapfilling)
H+ [outside] + D-Chondrosamine [outside] <=> H+ [inside] + D-Chondrosamine [inside] (rxn05713; gapfilling)
H+ [outside] + D-Mannosamine [outside] <=> H+ [inside] + D-Mannosamine [inside] (rxn05714; gapfilling)
H+ [outside] + D-Valine [outside] <=> H+ [inside] + D-Valine [inside] (rxn05715; gapfilling)
H+ [outside] + Phosphoethanolamine [outside] <=> H+ [inside] + Phosphoethanolamine [inside] (rxn05716; gapfilling)
H+ [outside] + Triphosphate [outside] <=> H+ [inside] + Triphosphate [inside] (rxn05717; gapfilling)
H+ [outside] + Phosphocholine [outside] <=> H+ [inside] + Phosphocholine [inside] (rxn05718; gapfilling)
H+ [outside] + 3',5'-Cyclic CMP [outside] <=> H+ [inside] + 3',5'-Cyclic CMP [inside] (rxn05719; gapfilling)
H+ [outside] + cGMP [outside] <=> H+ [inside] + cGMP [inside] (rxn05720; gapfilling)
H+ [outside] + AMP 2'-phosphate [outside] <=> H+ [inside] + AMP 2'-phosphate [inside] (rxn05721; gapfilling)
H+ [outside] + Thiamine phosphate [outside] <=> H+ [inside] + Thiamine phosphate [inside] (rxn05722; gapfilling)
H+ [outside] + Phosphocreatine [outside] <=> H+ [inside] + Phosphocreatine [inside] (rxn05723; gapfilling)
H+ [outside] + 2'-Cytidylic acid [outside] <=> H+ [inside] + 2'-Cytidylic acid [inside] (rxn05724; gapfilling)
H+ [outside] + Ciliatine [outside] <=> H+ [inside] + Ciliatine [inside] (rxn05725; gapfilling)
H+ [outside] + Fosfonet [outside] <=> H+ [inside] + Fosfonet [inside] (rxn05726; gapfilling)
H+ [outside] + 2-Deoxy-D-glucose 6-phosphate [outside] <=> H+ [inside] + 2-Deoxy-D-glucose 6-phosphate [inside] (rxn05727; gapfilling)
H+ [outside] + H2S2O3 [outside] <=> H+ [inside] + H2S2O3 [inside] (rxn05728; gapfilling)
H+ [outside] + Tetrathionate [outside] <=> H+ [inside] + Tetrathionate [inside] (rxn05730; gapfilling)
H+ [outside] + Taurocholate [outside] <=> H+ [inside] + Taurocholate [inside] (rxn05731; gapfilling)
H+ [outside] + Nitrate [inside] + mql7 [inside] <=> H2O [inside] + Nitrite [inside] + Menaquinone 7 [inside] (rxn05748; gapfilling)
1,2-Propanediol [inside] <=> 1,2-Propanediol [outside] (rxn07921; gapfilling)
GABA [inside] <=> GABA [outside] (rxn08028; gapfilling)
Acetoacetate [inside] <=> Acetoacetate [outside] (rxn08030; gapfilling)
Acetaldehyde [inside] <=> Acetaldehyde [outside] (rxn08032; gapfilling)
Phosphoenolpyruvate [inside] + N-Acetyl-D-mannosamine [outside] <=> Pyruvate [inside] + N-Acetylmannosamine 6-phosphate [inside] (rxn08046; gapfilling)
Acetate [inside] <=> Acetate [outside] (rxn08063; gapfilling)
Adenine [inside] <=> Adenine [outside] (rxn08065; gapfilling)
Adenosine [inside] <=> Adenosine [outside] (rxn08069; gapfilling)
H+ [outside] + Ag [inside] <=> H+ [inside] + Ag [outside] (rxn08091; gapfilling)
2-Oxoglutarate [inside] <=> 2-Oxoglutarate [outside] (rxn08096; gapfilling)
H2O [inside] + ATP [inside] + L-Alanine [outside] <=> ADP [inside] + Phosphate [inside] + L-Alanine [inside] + H+ [inside] (rxn08097; gapfilling)
L-Alanine [inside] <=> L-Alanine [outside] (rxn08104; gapfilling)
Allantoin [inside] <=> Allantoin [outside] (rxn08117; gapfilling)
L-Arabinose [inside] <=> L-Arabinose [outside] (rxn08142; gapfilling)
H2O [inside] + ATP [inside] + Aerobactin [outside] <=> ADP [inside] + Phosphate [inside] + H+ [inside] + Aerobactin [inside] (rxn08143; gapfilling)
L-Arginine [outside] + Agmatine [inside] <=> L-Arginine [inside] + Agmatine [outside] (rxn08152; gapfilling)
L-Arginine [outside] + Ornithine [inside] <=> L-Arginine [inside] + Ornithine [outside] (rxn08153; conditional)
  requires: Arginine/ornithine antiporter ArcD
L-Arginine [inside] <=> L-Arginine [outside] (rxn08155; gapfilling)
L-Ascorbate [outside] + Phosphoenolpyruvate [inside] <=> Pyruvate [inside] + L-Ascorbate 6-phosphate [inside] (rxn08158; gapfilling)
H2O [inside] + ATP [inside] + L-Asparagine [outside] <=> ADP [inside] + Phosphate [inside] + H+ [inside] + L-Asparagine [inside] (rxn08160; gapfilling)
L-Aspartate [outside] + 2 H+ [outside] <=> L-Aspartate [inside] + 2 H+ [inside] (rxn08169; conditional)
  requires: Aerobic C4-dicarboxylate transporter for fumarate, L-malate, D-malate, succunate, aspartate
L-Aspartate [inside] <=> L-Aspartate [outside] (rxn08170; gapfilling)
Butyrate [inside] <=> Butyrate [outside] (rxn08184; gapfilling)
L-Lysine [outside] + H+ [outside] + Cadaverine [inside] <=> L-Lysine [inside] + H+ [inside] + Cadaverine [outside] (rxn08187; conditional)
  requires: Lysine/cadaverine antiporter membrane protein CadB
Ca2+ [inside] + Na+ [outside] <=> Ca2+ [outside] + Na+ [inside] (rxn08188; gapfilling)
H2O [inside] + ATP [inside] + Cobinamide [outside] <=> ADP [inside] + Phosphate [inside] + H+ [inside] + Cobinamide [inside] (rxn08191; gapfilling)
H2O [inside] + ATP [inside] + Cbl [outside] => ADP [inside] + Phosphate [inside] + H+ [inside] + Cbl [inside] (rxn08192; conditional)
  requires: Outer membrane vitamin B12 receptor BtuB AND Vitamin B12 ABC transporter, ATPase component BtuD AND Vitamin B12 ABC transporter, permease component BtuC AND Vitamin B12 ABC transporter, B12-binding component BtuF
H+ [outside] + Cd2+ [inside] <=> H+ [inside] + Cd2+ [outside] (rxn08196; gapfilling)
H+ [outside] + Choline [outside] <=> H+ [inside] + Choline [inside] (rxn08213; conditional)
  requires: High-affinity choline uptake protein BetT OR Choline-glycine betaine transporter
Succinate [inside] + Citrate [outside] <=> Succinate [outside] + Citrate [inside] (rxn08216; conditional)
  requires: Citrate Succinate antiporter (TC 2.A.47.3.2)
Citrate [inside] <=> Citrate [outside] (rxn08217; gapfilling)
Cl- [inside] <=> Cl- [outside] (rxn08234; conditional)
  requires: Chloride channel protein
H+ [outside] + Co2+ [inside] <=> H+ [inside] + Co2+ [outside] (rxn08240; gapfilling)
Co2+ [inside] <=> Co2+ [outside] (rxn08241; conditional)
  requires: Magnesium and cobalt transport protein CorA
H+ [outside] + Carnitine [outside] <=> H+ [inside] + Carnitine [inside] (rxn08262; gapfilling)
Carnitine [outside] + gamma-butyrobetaine [inside] <=> Carnitine [inside] + gamma-butyrobetaine [outside] (rxn08263; conditional)
  requires: L-carnitine/gamma-butyrobetaine antiporter
Carnitine [inside] <=> Carnitine [outside] (rxn08265; gapfilling)
Cu2+ [inside] + H+ [outside] <=> Cu2+ [outside] + H+ [inside] (rxn08275; gapfilling)
H+ [outside] + Cyanate [outside] <=> H+ [inside] + Cyanate [inside] (rxn08278; conditional)
  requires: Cyanate transport protein CynX
L-Cysteine [inside] <=> L-Cysteine [outside] (rxn08284; gapfilling)
0.5 O2 [inside] + 2 H+ [inside] + Menaquinol 8 [inside] => H2O [inside] + 2 H+ [outside] + Menaquinone 8 [inside] (rxn08287; conditional)
  requires: Ubiquinol--cytochrome c reductase, cytochrome B subunit (EC 1.10.2.2) OR Cytochrome O ubiquinol oxidase subunit II (EC 1.10.3.-) OR Ubiquinol-cytochrome-c reductase complex core protein 2, mitochondrial precursor (EC 1.10.2.2) OR Ubiquinol-cytochrome C reductase complex 6.3 kDa protein (EC 1.10.2.2) OR Ubiquinol-cytochrome C reductase complex core protein I, mitochondrial precursor (EC 1.10.2.2) OR Ubiquinol-cytochrome C reductase complex 11 kDa protein, mitochondrial precursor (EC 1.10.2.2) OR Cytochrome d ubiquinol oxidase subunit I (EC 1.10.3.-) OR Ubiquinol-cytochrome C reductase iron-sulfur subunit (EC 1.10.2.2) OR Cytochrome O ubiquinol oxidase subunit III (EC 1.10.3.-) OR Cytochrome d ubiquinol oxidase subunit II (EC 1.10.3.-) OR Succinate dehydrogenase cytochrome b-556 subunit OR Succinate dehydrogenase cytochrome b subunit OR Succinate dehydrogenase cytochrome b558 subunit OR Ubiquinol-cytochrome C reductase complex 14 kDa protein (EC 1.10.2.2) OR Ubiquinol-cytochrome C reductase complex 7.2 kDa protein (EC 1.10.2.2) OR Cytochrome O ubiquinol oxidase subunit IV (EC 1.10.3.-) OR Ubiquinol-cytochrome C reductase complex 6.4 kDa protein (EC 1.10.2.2) OR Cytochrome O ubiquinol oxidase subunit I (EC 1.10.3.-) OR Putative succinate dehydrogenase cytochrome b subunit OR Ubiquinol-cytochrome C reductase complex 8.5 kDa protein (EC 1.10.2.2) OR Succinate dehydrogenase cytochrome b560 subunit